Organism: Homo sapiens

Regulation collected from pathway and interaction resources:
1. AR (Androgen receptor) regulates transcription of [this gene product] [HTRIdb; PMID 20610535]
2. Binding partners, no direction known: ABL1 [DOMINO, SPIKE; PMID 17474147]; CRK [DOMINO, SPIKE; PMID 17474147]; FYN [DOMINO, SPIKE; PMID 17474147]; GRB2 [DOMINO, SPIKE; PMID 17474147]; NCK1 [DOMINO, SPIKE; PMID 17474147]; PIK3R1 [DOMINO, SPIKE; PMID 17474147]; PLCG1 [DOMINO, InnateDB, SPIKE; PMID 17474147]; SRC [DOMINO, SPIKE; PMID 17474147]

Intercellular roles and location: ecm, extracellular, intracellular, ligand, secreted

Target: MEPE
Identifier: Q9NQ76
Protein name: Matrix extracellular phosphoglycoprotein